# hsa-miR-1204

Organism: Homo sapiens
Source: miRTarBase
Content: experimentally tested microRNA to target interactions; genes are those of the organism named

Repressed targets with strong evidence (1):
- NR3C2 (nuclear receptor subfamily 3 group C member 2): Luciferase reporter assay, Western blotting, Immunoprecipitaion (IP) (site UGGCCACGAG); PMID 32280303

Weak evidence from HITS-CLIP, PMID 19536157 (1):
- S100A9 (S100 calcium binding protein A9)

Weak evidence from PAR-CLIP, PMID 20371350 (1):
- CERS1 (ceramide synthase 1)

Weak evidence from PAR-CLIP, PMID 22012620 (2):
CCN1, MRM3

Weak evidence from PAR-CLIP, PMID 23446348 (2):
BRPF3, DIP2A

Weak evidence from PAR-CLIP, PMID 23592263 (2):
ANK1, SGPL1

Weak evidence from PAR-CLIP, PMID 26701625 (2):
- TOR2A (torsin family 2 member A)
- ZBTB46 (zinc finger and BTB domain containing 46)

Weak evidence from PAR-CLIP, PMID 27292025 (1):
- RAB5C (RAB5C, member RAS oncogene family)
